# CATSPER2+CATSPERB
Organism: Homo sapiens
Identifier: complex of Q96P56_Q9H7T0

Regulation collected from pathway and interaction resources:
- Signalling regulators without a cited paper, each acts on CATSPER2+CATSPERB: HSD3B1 [CellChatDB, CellPhoneDB]

Intercellular roles and location: receptor, transmembrane